MNXR110530: R06779

Reaction: Anatabine + CO2 = H(+) + nicotinate + 3,6-Dihydropyridine
Mass and charge balanced.
Compounds:
- Anatabine (MNXM10708; chebi:2705), C10H12N2, charge 0, SMILES C1=CN=CC([C@@H]2CC=CCN2)=C1
- CO2 (MNXM13; chebi:16526), CO2, charge 0, SMILES O=C=O
- H(+) (MNXM1; mnx:PROTON), H, charge 1, SMILES [H+]
- nicotinate (MNXM274; chebi:32544), C6H4NO2, charge -1, SMILES O=C([O-])C1=CN=CC=C1
- 3,6-Dihydropyridine (MNXM9969; chebi:80807), C5H7N, charge 0, SMILES C1=CCN=CC1

The same reaction in each source database:
- KEGG R06779: Nicotinate + 3,6-Dihydropyridine <=> Anatabine + CO2
- ModelSEED rxn15639 (R06779): H+ + Niacin + 3,6-Dihydropyridine = CO2 + Anatabine
